# Dopamine
Organism: Homo sapiens

Receptors in cell-cell communication lists:
1. DRD1 (Dopamine receptor D1): listed by MEBOCOST, MetaLinksDB; metabolite receptor; metabolite activation; PMID 33017522, 30967134, 12047334, 24909515
2. DRD2 (Dopamine receptor D2): listed by MEBOCOST, MetaLinksDB; metabolite receptor; metabolite activation; metabolite binding; score 999; PMID 21070510, 10578238, 30967134, 17476365, 15084894, 20975260, 23717492, 17466074, 24772965, 23232665, 26015071, 29466326, 18192895, 19635551, 22876458, 19931559, 11979061, 18366720, 24834916, 23947671, 23266708, 15542698, 29992511, 9129716, 21592505, 10235293, 16403463, 19803686, 11256581, 12497624, 30651332, 24288745
3. DRD3 (Dopamine receptor D3): listed by MEBOCOST, MetaLinksDB; metabolite receptor; metabolite activation; metabolite binding; score 997; PMID 18366720, 30967134, 12047334, 10578238, 23232665, 29525179, 7914177, 17616385, 17466074, 19931559, 23063408
4. DRD4 (Dopamine receptor D4): listed by MEBOCOST, MetaLinksDB; metabolite receptor; metabolite activation; metabolite binding; score 999; PMID 18366720, 23717434, 30967134, 15627814, 12624717, 15292670, 16182111, 21615938, 22725835, 22356182, 22575564, 12707943, 27217152, 33868590, 14605948, 17466074, 16930369, 19931559
5. DRD5 (Dopamine receptor D5): listed by MEBOCOST, MetaLinksDB; metabolite receptor; metabolite activation; metabolite binding; score 993; PMID 10578238, 12047334
6. SLC6A3 (Sodium-dependent dopamine transporter): listed by MEBOCOST, MetaLinksDB; metabolite transporter; metabolite activation; score 999; PMID 30967134, 12707943, 27217152, 28924877, 17466074
7. ACKR3 (Atypical chemokine receptor 3): listed by MetaLinksDB; metabolite binding; score 925
8. ADORA1 (Adenosine receptor A1): listed by MetaLinksDB; metabolite binding; score 936
9. ADORA2A (Adenosine receptor A2a): listed by MetaLinksDB; metabolite binding; score 952
10. ADORA2B (Adenosine receptor A2b): listed by MetaLinksDB; metabolite binding; score 925
11. ADRA1A (Alpha-1A adrenergic receptor): listed by MetaLinksDB; metabolite binding; score 332; score 331
12. ADRA1B (Alpha-1B adrenergic receptor): listed by MetaLinksDB; metabolite binding; score 470
13. ADRA1D (Alpha-1D adrenergic receptor): listed by MetaLinksDB; metabolite binding; score 445
14. ADRA2A (Alpha-2A adrenergic receptor): listed by MetaLinksDB; metabolite binding; score 950
15. ADRA2C (Alpha-2C adrenergic receptor): listed by MetaLinksDB; metabolite binding; score 948
16. ADRB1 (Beta-1 adrenergic receptor): listed by MetaLinksDB; metabolite binding; score 964
17. ADRB2 (Beta-2 adrenergic receptor): listed by MetaLinksDB; metabolite binding; score 977
18. ADRB3 (Beta-3 adrenergic receptor): listed by MetaLinksDB; metabolite binding; score 939
19. AGTR1 (Type-1 angiotensin II receptor): listed by MetaLinksDB; metabolite binding; score 863; score 864; metabolite inhibition
20. AGTR2 (Type-2 angiotensin II receptor): listed by MetaLinksDB; metabolite binding; score 925
21. APLNR (Apelin receptor): listed by MetaLinksDB; metabolite binding; score 925
22. AVPR1A (Vasopressin V1a receptor): listed by MetaLinksDB; metabolite binding; score 398
23. AVPR1B (Vasopressin V1b receptor): listed by MetaLinksDB; metabolite binding; score 274
24. AVPR2 (Vasopressin V2 receptor): listed by MetaLinksDB; metabolite binding; score 932
25. BDKRB1 (B1 bradykinin receptor): listed by MetaLinksDB; metabolite binding; score 925
26. BRS3 (Bombesin receptor subtype-3): listed by MetaLinksDB; metabolite binding; score 274
27. CCKAR (Cholecystokinin receptor type A): listed by MetaLinksDB; metabolite binding; score 715
28. CCKBR (Gastrin/cholecystokinin type B receptor): listed by MetaLinksDB; metabolite binding; score 727
29. CCR1 (C-C chemokine receptor type 1): listed by MetaLinksDB; metabolite binding; score 925
30. CCR3 (C-C chemokine receptor type 3): listed by MetaLinksDB; metabolite binding; score 925
31. CCR4 (C-C chemokine receptor type 4): listed by MetaLinksDB; metabolite binding; score 925
32. CCR5 (C-C chemokine receptor type 5): listed by MetaLinksDB; metabolite binding; score 925
33. CCR9 (C-C chemokine receptor type 9): listed by MetaLinksDB; metabolite binding; score 925
34. CNR1 (Cannabinoid receptor 1): listed by MetaLinksDB; metabolite binding; score 976
35. CNR2 (Cannabinoid receptor 2): listed by MetaLinksDB; metabolite binding; score 947
36. COMT (Catechol O-methyltransferase): listed by MEBOCOST; metabolite enzyme
37. CXCR4 (C-X-C chemokine receptor type 4): listed by MetaLinksDB; metabolite binding; score 931
38. CXCR6 (C-X-C chemokine receptor type 6): listed by MetaLinksDB; metabolite binding; score 925
39. EDNRA (Endothelin-1 receptor): listed by MetaLinksDB; metabolite binding; score 353
40. EDNRB (Endothelin receptor type B): listed by MetaLinksDB; metabolite binding; score 337
41. FFAR4 (Free fatty acid receptor 4): listed by MetaLinksDB; metabolite binding; score 274
42. GALR1 (Galanin receptor type 1): listed by MetaLinksDB; metabolite binding; score 931
43. GALR2 (Galanin receptor type 2): listed by MetaLinksDB; metabolite binding; score 932; score 931
44. GALR3 (Galanin receptor type 3): listed by MetaLinksDB; metabolite binding; score 925
45. GHSR (Growth hormone secretagogue receptor type 1): listed by MetaLinksDB; metabolite binding; score 538
46. GNRHR (Gonadotropin-releasing hormone receptor): listed by MetaLinksDB; metabolite binding; score 274
47. GPR119 (Glucose-dependent insulinotropic receptor): listed by MetaLinksDB; metabolite binding; score 435
48. GPR12 (G protein-coupled receptor 12): listed by MetaLinksDB; metabolite binding; score 274
49. GPR135 (G protein-coupled receptor 135): listed by MetaLinksDB; metabolite binding; score 274
50. GPR139 (Probable G protein-coupled receptor 139): listed by MetaLinksDB; metabolite binding; score 274
51. GPR142 (G protein-coupled receptor 142): listed by MetaLinksDB; metabolite binding; score 274
52. GPR148 (Probable G protein-coupled receptor 148): listed by MetaLinksDB; metabolite binding; score 274
53. GPR150 (Probable G protein-coupled receptor 150): listed by MetaLinksDB; metabolite binding; score 274
54. GPR151 (G protein-coupled receptor 151): listed by MetaLinksDB; metabolite binding; score 410
55. GPR173 (Probable G protein-coupled receptor 173): listed by MetaLinksDB; metabolite binding; score 274
56. GPR176 (G protein-coupled receptor 176): listed by MetaLinksDB; metabolite binding; score 274
57. GPR19 (Probable G protein-coupled receptor 19): listed by MetaLinksDB; metabolite binding; score 274
58. GPR22 (G protein-coupled receptor 22): listed by MetaLinksDB; metabolite binding; score 274
59. GPR26 (G protein-coupled receptor 26): listed by MetaLinksDB; metabolite binding; score 274
60. GPR27 (Probable G protein-coupled receptor 27): listed by MetaLinksDB; metabolite binding; score 274
61. GPR3 (G protein-coupled receptor 3): listed by MetaLinksDB; metabolite binding; score 274
62. GPR37 (Prosaposin receptor GPR37): listed by MetaLinksDB; metabolite binding; score 475
63. GPR37L1 (G protein-coupled receptor 37-like 1): listed by MetaLinksDB; metabolite binding; score 274
64. GPR39 (G protein-coupled receptor 39): listed by MetaLinksDB; metabolite binding; score 349
65. GPR45 (Probable G protein-coupled receptor 45): listed by MetaLinksDB; metabolite binding; score 334
66. GPR52 (G protein-coupled receptor 52): listed by MetaLinksDB; metabolite binding; score 348
67. GPR6 (G protein-coupled receptor 6): listed by MetaLinksDB; metabolite binding; score 333
68. GPR61 (G protein-coupled receptor 61): listed by MetaLinksDB; metabolite binding; score 374
69. GPR62 (G protein-coupled receptor 62): listed by MetaLinksDB; metabolite binding; score 374
70. GPR63 (Probable G protein-coupled receptor 63): listed by MetaLinksDB; metabolite binding; score 334
71. GPR65 (G protein-coupled receptor 65): listed by MetaLinksDB; metabolite binding; score 274
72. GPR78 (G protein-coupled receptor 78): listed by MetaLinksDB; metabolite binding; score 274
73. GPR83 (G protein-coupled receptor 83): listed by MetaLinksDB; metabolite binding; score 334
74. GPR84 (G protein-coupled receptor 84): listed by MetaLinksDB; metabolite binding; score 274
75. GPR85 (Probable G protein-coupled receptor 85): listed by MetaLinksDB; metabolite binding; score 341
76. GPR88 (G protein-coupled receptor 88): listed by MetaLinksDB; metabolite binding; score 354; score 355
77. GRIA1 (Glutamate receptor 1): listed by MetaLinksDB; metabolite activation; score 922
78. GRPR (Gastrin-releasing peptide receptor): listed by MetaLinksDB; metabolite binding; score 335
79. HCRTR1 (Orexin/Hypocretin receptor type 1): listed by MetaLinksDB; metabolite binding; score 361; score 366
80. HCRTR2 (Orexin receptor type 2): listed by MetaLinksDB; metabolite binding; score 334
81. HRH2 (Histamine H2 receptor): listed by MetaLinksDB; metabolite binding; score 932
82. HRH3 (Histamine H3 receptor): listed by MetaLinksDB; metabolite binding; score 934
83. HRH4 (Histamine H4 receptor): listed by MetaLinksDB; metabolite binding; score 930
84. HTR1A (5-hydroxytryptamine receptor 1A): listed by MetaLinksDB; metabolite activation; metabolite binding; score 979
85. HTR1B (5-hydroxytryptamine receptor 1B): listed by MetaLinksDB; metabolite activation; metabolite binding; score 967; score 968
86. HTR1D (5-hydroxytryptamine receptor 1D): listed by MetaLinksDB; metabolite activation
87. HTR1E (5-hydroxytryptamine receptor 1E): listed by MetaLinksDB; metabolite activation; metabolite binding; score 925
88. HTR1F (5-hydroxytryptamine receptor 1F): listed by MetaLinksDB; metabolite activation; metabolite binding; score 953
89. HTR2A (5-hydroxytryptamine receptor 2A): listed by MetaLinksDB; metabolite activation
90. HTR2B (5-hydroxytryptamine receptor 2B): listed by MetaLinksDB; metabolite activation; metabolite binding; score 514; score 516
91. HTR2C (5-hydroxytryptamine receptor 2C): listed by MetaLinksDB; metabolite activation; metabolite binding; score 765; score 766
92. HTR3A (5-hydroxytryptamine receptor 3A): listed by MetaLinksDB; metabolite activation
93. HTR3B (5-hydroxytryptamine receptor 3B): listed by MetaLinksDB; metabolite activation
94. HTR3C (5-hydroxytryptamine receptor 3C): listed by MetaLinksDB; metabolite activation
95. HTR3D (5-hydroxytryptamine receptor 3D): listed by MetaLinksDB; metabolite activation
96. HTR3E (5-hydroxytryptamine receptor 3E): listed by MetaLinksDB; metabolite activation
97. HTR4 (5-hydroxytryptamine receptor 4): listed by MetaLinksDB; metabolite activation; metabolite binding; score 951; score 952
98. HTR5A (5-hydroxytryptamine receptor 5A): listed by MetaLinksDB; metabolite activation; metabolite binding; score 934
99. HTR6 (5-hydroxytryptamine receptor 6): listed by MetaLinksDB; metabolite activation; metabolite binding; score 951
100. HTR7 (5-hydroxytryptamine receptor 7): listed by MetaLinksDB; metabolite activation; metabolite binding; score 976
101. KISS1R (KiSS-1 receptor): listed by MetaLinksDB; metabolite binding; score 331; score 330
102. LPAR1 (Lysophosphatidic acid receptor 1): listed by MetaLinksDB; metabolite binding; score 931
103. LPAR2 (Lysophosphatidic acid receptor 2): listed by MetaLinksDB; metabolite binding; score 925
104. LPAR3 (Lysophosphatidic acid receptor 3): listed by MetaLinksDB; metabolite binding; score 931
105. LTB4R (Leukotriene B4 receptor 1): listed by MetaLinksDB; metabolite binding; score 361; score 360
106. LTB4R2 (Leukotriene B4 receptor 2): listed by MetaLinksDB; metabolite binding; score 274
107. MC1R (Melanocyte-stimulating hormone receptor): listed by MetaLinksDB; metabolite binding; score 925
108. MC2R (Adrenocorticotropic hormone receptor): listed by MetaLinksDB; metabolite binding; score 925
109. MC3R (Melanocortin receptor 3): listed by MetaLinksDB; metabolite binding; score 932
110. MC4R (Melanocortin receptor 4): listed by MetaLinksDB; metabolite binding; score 945
111. MC5R (Melanocortin receptor 5): listed by MetaLinksDB; metabolite binding; score 925
112. MCHR1 (Melanin-concentrating hormone receptor 1): listed by MetaLinksDB; metabolite binding; score 945
113. MCHR2 (Melanin-concentrating hormone receptor 2): listed by MetaLinksDB; metabolite binding; score 925
114. MLNR (Motilin receptor): listed by MetaLinksDB; metabolite binding; score 331; score 332
115. NMBR (Neuromedin-B receptor): listed by MetaLinksDB; metabolite binding; score 274
116. NMUR1 (Neuromedin-U receptor 1): listed by MetaLinksDB; metabolite binding; score 925
117. NMUR2 (Neuromedin-U receptor 2): listed by MetaLinksDB; metabolite binding; score 931
118. NPBWR2 (Neuropeptides B/W receptor type 2): listed by MetaLinksDB; metabolite binding; score 925
119. NPFFR1 (Neuropeptide FF receptor 1): listed by MetaLinksDB; metabolite binding; score 274
120. NPFFR2 (Neuropeptide FF receptor 2): listed by MetaLinksDB; metabolite binding; score 274
121. NPSR1 (Neuropeptide S receptor): listed by MetaLinksDB; metabolite binding; score 925
122. NPY1R (Neuropeptide Y receptor type 1): listed by MetaLinksDB; metabolite binding; score 932
123. NPY2R (Neuropeptide Y receptor type 2): listed by MetaLinksDB; metabolite binding; score 925
124. NPY4R (Neuropeptide Y receptor type 4): listed by MetaLinksDB; metabolite binding; score 925
125. NPY5R (Neuropeptide Y receptor type 5): listed by MetaLinksDB; metabolite binding; score 930
126. NTSR1 (Neurotensin receptor type 1): listed by MetaLinksDB; metabolite binding; score 342; score 343
127. NTSR2 (Neurotensin receptor type 2): listed by MetaLinksDB; metabolite binding; score 274
128. OPN1LW (Long-wave-sensitive opsin 1): listed by MetaLinksDB; metabolite binding; score 274
129. OPN1SW (Short-wave-sensitive opsin 1): listed by MetaLinksDB; metabolite binding; score 274
130. OPN3 (Opsin-3): listed by MetaLinksDB; metabolite binding; score 274
131. OPN4 (Melanopsin): listed by MetaLinksDB; metabolite binding; score 491
132. OPN5 (Opsin-5): listed by MetaLinksDB; metabolite binding; score 274
133. OPRD1 (Delta-type opioid receptor): listed by MetaLinksDB; metabolite binding; score 940
134. OPRK1 (Kappa-type opioid receptor): listed by MetaLinksDB; metabolite binding; score 982
135. OPRL1 (Nociceptin receptor): listed by MetaLinksDB; metabolite binding; score 938
136. OPRM1 (Mu-type opioid receptor): listed by MetaLinksDB; metabolite binding; score 985
137. OXTR (Oxytocin receptor): listed by MetaLinksDB; metabolite binding; score 609
138. PRLHR (Prolactin-releasing peptide receptor): listed by MetaLinksDB; metabolite binding; score 274
139. PROKR1 (Prokineticin receptor 1): listed by MetaLinksDB; metabolite binding; score 332
140. PROKR2 (Prokineticin receptor 2): listed by MetaLinksDB; metabolite binding; score 410
141. PTGDR (Prostaglandin D2 receptor): listed by MetaLinksDB; metabolite binding; score 931
142. PTGER1 (Prostaglandin E2 receptor EP1 subtype): listed by MetaLinksDB; metabolite binding; score 333
143. PTGER2 (Prostaglandin E2 receptor EP2 subtype): listed by MetaLinksDB; metabolite binding; score 925
144. PTGER3 (Prostaglandin E2 receptor EP3 subtype): listed by MetaLinksDB; metabolite binding; score 930
145. PTGER4 (Prostaglandin E2 receptor EP4 subtype): listed by MetaLinksDB; metabolite binding; score 925
146. PTGFR (Prostaglandin F2-alpha receptor): listed by MetaLinksDB; metabolite binding; score 274
147. PTGIR (Prostacyclin receptor): listed by MetaLinksDB; metabolite binding; score 925
148. QRFPR (Pyroglutamylated RF-amide peptide receptor): listed by MetaLinksDB; metabolite binding; score 352
149. RHO (Rhodopsin): listed by MetaLinksDB; metabolite binding; score 500; score 507
150. RXFP3 (Relaxin-3 receptor 1): listed by MetaLinksDB; metabolite binding; score 925
151. RXFP4 (Relaxin-3 receptor 2): listed by MetaLinksDB; metabolite binding; score 925
152. SLC22A2 (Solute carrier family 22 member 2): listed by MEBOCOST; metabolite transporter
153. SLC22A3 (Solute carrier family 22 member 3): listed by MEBOCOST; metabolite transporter
154. SLC22A5 (Organic cation/carnitine transporter 2): listed by MEBOCOST; metabolite transporter
155. SSTR1 (Somatostatin receptor type 1): listed by MetaLinksDB; metabolite binding; score 944; score 945
156. SSTR2 (Somatostatin receptor type 2): listed by MetaLinksDB; metabolite binding; score 945
157. SSTR4 (Somatostatin receptor type 4): listed by MetaLinksDB; metabolite binding; score 931
158. SSTR5 (Somatostatin receptor type 5): listed by MetaLinksDB; metabolite binding; score 944
159. TAAR1 (Trace amine-associated receptor 1): listed by MetaLinksDB; metabolite binding; score 993; metabolite activation
160. TAAR2 (Trace amine-associated receptor 2): listed by MetaLinksDB; metabolite binding; score 392
161. TAAR5 (Trace amine-associated receptor 5): listed by MetaLinksDB; metabolite binding; score 329
162. TAAR6 (Trace amine-associated receptor 6): listed by MetaLinksDB; metabolite binding; score 344
163. TAAR8 (Trace amine-associated receptor 8): listed by MetaLinksDB; metabolite binding; score 274
164. TBXA2R (Thromboxane A2 receptor): listed by MetaLinksDB; metabolite binding; score 274
165. TRHR (Thyrotropin-releasing hormone receptor): listed by MetaLinksDB; metabolite binding; score 274
166. TRPV1 (Transient receptor potential cation channel subfamily V member 1): listed by MEBOCOST; metabolite receptor; channel; PMID 24465516
167. UTS2R (Urotensin-2 receptor): listed by MetaLinksDB; metabolite binding; score 274